# DNA gyrase inhibitor
KEGG ortholog K07470
Symbol: sbmC

[Functional classification]
KEGG Orthology (KO) > Not Included in Pathway or Brite > Unclassified: genetic information processing > Replication and repair

[Genes in model organisms]
Escherichia coli K-12 MG1655: sbmC

[Cross-references]
COG: COG3449

[References]
Baquero MR et al. sbmC, a stationary-phase induced SOS Escherichia coli gene, whose product protects cells from the DNA replication inhibitor microcin B17. Mol Microbiol 18:301-11 (1995) PMID:8709849
